TM9SF2 (transmembrane 9 superfamily member 2)
Signalling relations curated in SPIKE. Organism: Homo sapiens.

- Interacts with: SMAD4 (Y2H) [PMID 15231748]